MIBiG BGC0002943: Marinomonasin

Organism: Marinomonas fungiae JCM 18476 (NCBI taxon 1137284)
Biosynthetic class: ribosomal, RiPP (RiPP type Graspetide)
Locus: CYHG01000008.1, positions 33982-36147. Evidence linking the locus to the compound: Heterologous expression [doi:10.1007/s00253-021-11545-y]
Annotation: completeness complete, quality low, entry pending.

Compounds
Marinomonasin: C79H127N23O30S, 1909.8840 Da; class Macrocyclic; moieties 1 macrolactone and 2 macrolactams; SMILES CC(NC(=O)C(CCC(N)=O)NC(=O)C(N)C(C)C)C(=O)NC1C(=O)NC2CCCCNC(=O)CCC(NC(=O)CNC(=O)C(C(C)O)NC(=O)C3CCC(=O)NCCCCC(NC2=O)C(=O)NC(CS)C(=O)NC(CC(=O)O)C(=O)NC(C(C)C)C(=O)N3)C(=O)NC(C(=O)NC(CCC(N)=O)C(=O)NC(CCCCN)C(=O)NCC(=O)NC(CCC(=O)O)C(=O)O)CC(=O)OC1C; structure evidence: NMR [doi:10.1007/s00253-021-11545-y]; Mass spectrometry [doi:10.1007/s00253-021-11545-y]; database ids npatlas:NPA033151

Leader peptide cleavage site is unknown. The characterized product results from proteolysis by an unknown protease in E. coli.

Genes, in cluster order
marA (Ga0061065_10833, CUB04731.1; 67 aa, + strand): hypothetical protein
marB (Ga0061065_10834, CUB04732.1; 310 aa, + strand): Graspetide synthetase
Ga0061065_10835 (CUB04734.1; 241 aa, + strand): hypothetical protein
Ga0061065_10836 (CUB04736.1; 101 aa, + strand): Quinol monooxygenase YgiN

References: doi:10.1007/s00253-021-11545-y